Transcription factor: NR2C2 (nuclear receptor subfamily 2 group C member 2)
Species: Homo sapiens
Database: CollecTRI
Content: signed transcription factor to target gene interactions collected from curated and text-mined resources

Activated targets (8):
- POU5F1 (POU class 5 homeobox 1): ExTRI, NTNU curated; PMID 19131575
- LHCGR (luteinizing hormone/choriogonadotropin receptor): ExTRI, GOA, SIGNOR, TRRUST; PMID 10644740, 11682620, 18174360
- CD36 (CD36 molecule (CD36 blood group)): ExTRI, GEREDB, NTNU curated; PMID 19666541
- BCL2 (BCL2 apoptosis regulator): ExTRI, GEREDB, NTNU curated; PMID 17655826
- NANOG (Nanog homeobox): NTNU curated; PMID 19131575
- CCND1 (cyclin D1): ExTRI, NTNU curated; PMID 10048449
- APOE (apolipoprotein E): ExTRI, GEREDB, NTNU curated; PMID 12954636, 15670754, 19800043
- CDKN1A (cyclin dependent kinase inhibitor 1A): ExTRI, NTNU curated; PMID 19859911

Repressed targets (5):
- CCNA1 (cyclin A1): GEREDB; PMID 15199144
- CYP21A2 (cytochrome P450 family 21 subfamily A member 2): ExTRI, GEREDB, HTRI; PMID 11478808
- CYP24A1 (cytochrome P450 family 24 subfamily A member 1): ExTRI, GEREDB; PMID 10347174
- GATA1 (GATA binding protein 1): ExTRI, NTNU curated; PMID 17974920
- PPARA (peroxisome proliferator activated receptor alpha): GEREDB; PMID 12615366

Targets with no sign in the literature, counted as activated by default (47):
- ACOX1 (acyl-CoA oxidase 1): ExTRI; PMID 9556573
- ACP5 (acid phosphatase 5, tartrate resistant): ExTRI; PMID 20214879
- ADAMTS5 (ADAM metallopeptidase with thrombospondin type 1 motif 5): ExTRI; PMID 24144697
- AKT1 (AKT serine/threonine kinase 1): ExTRI; PMID 11259586
- ATM (ATM serine/threonine kinase): ExTRI; PMID 24583925
- BGLAP (bone gamma-carboxyglutamate protein): ExTRI; PMID 22676849
- CCR7 (C-C motif chemokine receptor 7): ExTRI; PMID 19049961
- CD44 (CD44 molecule (IN blood group)): ExTRI; PMID 10644740, 11682620, 18174360
- CDKN2A (cyclin dependent kinase inhibitor 2A): ExTRI; PMID 11352931
- CXCL8 (C-X-C motif chemokine ligand 8): ExTRI; PMID 16324699
- DUSP14 (dual specificity phosphatase 14): ExTRI; PMID 23229544
- ESR1 (estrogen receptor 1): ExTRI; PMID 11844790
- FGF10 (fibroblast growth factor 10): ExTRI; PMID 23460641
- GADD45A (growth arrest and DNA damage inducible alpha): ExTRI; PMID 22396141
- GSK3A (glycogen synthase kinase 3 alpha): ExTRI; PMID 23547054
- HBE1 (hemoglobin subunit epsilon 1): ExTRI; PMID 17431400
- HBG1 (hemoglobin subunit gamma 1): ExTRI; PMID 17431400
- HGF (hepatocyte growth factor): ExTRI; PMID 12670941
- HLA-DRB1 (major histocompatibility complex, class II, DR beta 1): ExTRI; PMID 19859911
- IL2 (interleukin 2): ExTRI; PMID 16293250
- IL6 (interleukin 6): ExTRI; PMID 22069318
- INS (insulin): ExTRI; PMID 21478464
- MAP2K4 (mitogen-activated protein kinase kinase 4): ExTRI; PMID 17689926
- MAP2K7 (mitogen-activated protein kinase kinase 7): ExTRI; PMID 12169272
- MAP3K14 (mitogen-activated protein kinase kinase kinase 14): ExTRI; PMID 12243350, 16050801
- MAPK8 (mitogen-activated protein kinase 8): ExTRI; PMID 12169272, 16157589
- MMP1 (matrix metallopeptidase 1): ExTRI; PMID 11259586
- MMP9 (matrix metallopeptidase 9): ExTRI; PMID 17828308, 17897957
- MYH7 (myosin heavy chain 7): ExTRI; PMID 11352931
- NR2C2 (nuclear receptor subfamily 2 group C member 2): ExTRI; PMID 12522137, 12615366, 18388194, 21478464, 21515881, 24583925, 9694834
- OXT (oxytocin/neurophysin I prepropeptide): ExTRI, GEREDB, TRRUST; PMID 17054912
- PCK1 (phosphoenolpyruvate carboxykinase 1): ExTRI, NTNU curated; PMID 17827404
- PIM1 (Pim-1 proto-oncogene, serine/threonine kinase): ExTRI; PMID 15319445
- SCD (stearoyl-CoA desaturase): ExTRI; PMID 21478464
- SLC27A1 (solute carrier family 27 member 1): ExTRI; PMID 21843524
- SMAD7 (SMAD family member 7): ExTRI; PMID 12947087
- SQSTM1 (sequestosome 1): ExTRI; PMID 18388194
- TAB1 (TGF-beta activated kinase 1 (MAP3K7) binding protein 1): ExTRI; PMID 12243350, 15743758, 18316610
- TAB2 (TGF-beta activated kinase 1 (MAP3K7) binding protein 2): ExTRI; PMID 22167179
- TERT (telomerase reverse transcriptase): ExTRI; PMID 17325661
- TGFB1I1 (transforming growth factor beta 1 induced transcript 1): ExTRI; PMID 21515881
- TNF (tumor necrosis factor): ExTRI; PMID 15837794
- TNFSF14 (TNF superfamily member 14): ExTRI; PMID 17645519
- TRAF6 (TNF receptor associated factor 6): ExTRI; PMID 22069318
- TRIM28 (tripartite motif containing 28): ExTRI; PMID 24092935
- TRIM5 (tripartite motif containing 5): ExTRI; PMID 21918865
- XIAP (X-linked inhibitor of apoptosis): ExTRI; PMID 10807933, 16157589
